TRIF:TRAM:activated TLR4 (TRIF:TRAM:activated TLR4 [plasma membrane])
Signalling relations curated in SPIKE. Organism: Homo sapiens.
Generated from Reactome TRIF_TRAM_activated_TLR4__plasma_membrane_1

- Complex with members: TICAM1, TRAM:activated TLR4